Automatic matches of the figure's words to Homo sapiens gene names (unchecked): GIN1, CRP, CP

Caption: Sample regulation summary diagrams for E. coli . a) The trpD diagram shows inhibition by TrpR (a homodimer, as indicated by the appearance of multiple stacked copies) bound to tryptophan, attenuation by tryptophanyl-tRNA, and substrate-level regulation of the final complex by tryptophan. b) The oppD diagram shows inhibition by several transcription factors (the leucine ligand blocks regulation by Lrp), and regulation of translation by a spermidine riboswitch and RNA GcvB with accessory protein Hfq (a homosexamer). c) The glnG diagram shows activation and dual regulation by several transcription factors, and post-translational modification triggered by phosphorylated NtrB.
Paper: Regulatory network operations in the Pathway Tools software. Suzanne M Paley, et al. BMC Bioinformatics. 2012;13:243-243. PMC3473263, F4
Pathway figure: Sample regulation summary diagrams for E
